MNXR183700: reaction in the MetaNetX namespace

Reaction: an L-N,N-dihydroxypolyhomomethionine (MNXM164538) + Flavin (MNXM729101) + H2O (WATER) = an L-N-hydroxypolyhomomethionine (MNXM164539) + Reduced flavin (MNXM728242) + O2 (MNXM735438)
Not balanced or not checked.
Compounds:
- an L-N,N-dihydroxypolyhomomethionine (MNXM164538; metacycM:NN-dihydroxy-n-homo-methionine), C5H10NO4S*, charge -1, SMILES CS[*]CC[C@@H](C(=O)[O-])N(O)O
- Flavin (MNXM729101; seedM:cpd11630), C12H9N4O2*, charge 0, SMILES [*]N1C2=CC(C)=C(C)C=C2N=C2C(=O)NC(=O)N=C21
- H2O (WATER; mnx:WATER), H2O, charge 0, SMILES [H]O[H]
- an L-N-hydroxypolyhomomethionine (MNXM164539; metacycM:N-hydroxy-n-homo-methionine), C5H10NO3S*, charge -1, SMILES CS[*]CC[C@H](NO)C(=O)[O-]
- Reduced flavin (MNXM728242; seedM:cpd21035), C12H11N4O2*, charge 0, SMILES [*]N1C2=CC(C)=C(C)C=C2NC2C(=O)NC(=O)N=C21
- O2 (MNXM735438; chebi:15379), O2, charge 0, SMILES O=O

The same reaction in each source database:
- ModelSEED rxn40838: O2 + Reduced flavin + N-hydroxy-n-homo-methionine = H2O + H+ + Flavin + NN-dihydroxy-n-homo-methionine
